# mTORC2
Type: complex
Organism: Homo sapiens
Identifier: SIGNOR-C2
Members: MTOR, EEF1A1, PRR5, RICTOR, DEPTOR, MLST8

Curated causal relations that act on it:
1. GOLPH3 (Golgi phosphoprotein 3) up-regulates the activity of mTORC2 (complex) (indirect).
  Evidence (PMID 19553991; Homo sapiens, A-549 cell, 1205-Lu cell): Mechanistically, GOLPH3 regulates cell size, enhances growth factor-induced mTOR signaling in human cancer cells and alters response to mTOR inhibitor in vivo.
2. TELO2 (Telomere length regulation protein TEL2 homolog) stabilizes mTORC2 (complex) by binding.
  Evidence (PMID 20427287; Homo sapiens, HEK-293 cell): MTOR exists in two distinct complexes, mTORC1 and mTORC2, that differ in their subunit composition. In this study, we identified KIAA0406 as a novel mTOR-interacting protein. Because it has sequence homology with Schizosaccharomyces pombe Tti1, we named it mammalian Tti1. Tti1 constitutively interacts with mTOR in both mTORC1 and mTORC2. Knockdown of Tti1 suppresses phosphorylation of both mTORC1 substrates (S6K1 and 4E-BP1) and an mTORC2 substrate (Akt) and also induces autophagy. Furthermore, using immunoprecipitation and size-exclusion chromatography analyses, we found that knockdown of either Tti1 or Tel2 causes disassembly of mTORC1 and mTORC2.
3. TTI1 (TELO2-interacting protein 1 homolog) stabilizes mTORC2 (complex) by binding.
  Evidence (PMID 20427287; Homo sapiens, HEK-293 cell): MTOR exists in two distinct complexes, mTORC1 and mTORC2, that differ in their subunit composition. In this study, we identified KIAA0406 as a novel mTOR-interacting protein. Because it has sequence homology with Schizosaccharomyces pombe Tti1, we named it mammalian Tti1. Tti1 constitutively interacts with mTOR in both mTORC1 and mTORC2. Knockdown of Tti1 suppresses phosphorylation of both mTORC1 substrates (S6K1 and 4E-BP1) and an mTORC2 substrate (Akt) and also induces autophagy. Furthermore, using immunoprecipitation and size-exclusion chromatography analyses, we found that knockdown of either Tti1 or Tel2 causes disassembly of mTORC1 and mTORC2.
4. PIP3 (small molecule) up-regulates the activity of mTORC2 (complex) by chemical activation.
  Evidence (PMID 26293922; Homo sapiens): PtdIns(3,4,5)P3, but not other PtdInsPn species, interacts with SIN1-PH to release its inhibition on the mTOR kinase domain, thereby triggering mTORC2 activation
5. PKA (protein family: PRKACA, PRKACG, PRKACB) up-regulates the activity of mTORC2 (complex) by phosphorylation.
  Evidence (PMID 35065096; Homo sapiens, pancreatic beta cell): Additionally, PKA activates transducer of regulated CREB (TORC2) and cAMP response element-binding protein (CREB), which leads to beta cell proliferation through CREB- and TORC2-mediated IRS2 gene expression
6. mTORC2 (complex: MTOR, EEF1A1, PRR5, RICTOR, DEPTOR, MLST8) up-regulates the activity of mTORC2 (complex) by phosphorylation.
  Evidence (PMID 20022946; Mus musculus, NIH-3T3 cell): These data suggest that mTORC1- and likely mTORC2-associated mTOR Ser-2481 autophosphorylation directly monitors intrinsic mTORC-specific catalytic activity
  Evidence (PMID 10702316; Homo sapiens, T-lymphocyte): We report here the identification of a FRAP autophosphorylation site. This site, Ser-2481, is located in a hydrophobic region near the conserved carboxyl-terminal FRAP tail. We demonstrate that the COOH-terminal tail is required for FRAP kinase activity and for signaling to the translational regulator p70(s6k) (ribosomal subunit S6 kinase).
7. DEPTOR (DEP domain-containing mTOR-interacting protein) down-regulates the activity of mTORC2 (complex) by binding.
  Evidence (PMID 19446321; Homo sapiens, HEK-293 cell): DEPTOR is an mTOR inhibitor frequently overexpressed in multiple myeloma cells and required for their survival
8. DEPTOR (DEP domain-containing mTOR-interacting protein) is a component of mTORC2 (complex).
  Evidence (PMID 25628925; Homo sapiens): Depending on their binding partners and sensitivities to rapamycin, mtor resides in at least two distinct complexes, termed mtor complex 1 (mtorc1, containing raptor, fkbp12, pras40 and mlst8) and mtor complex 2 (mtorc2, containing rictor, sin1, protor and mlst8)
9. EEF1A1 (Elongation factor 1-alpha 1) is a component of mTORC2 (complex).
  Evidence (PMID 25628925; Homo sapiens): Depending on their binding partners and sensitivities to rapamycin, mtor resides in at least two distinct complexes, termed mtor complex 1 (mtorc1, containing raptor, fkbp12, pras40 and mlst8) and mtor complex 2 (mtorc2, containing rictor, sin1, protor and mlst8)
10. MLST8 (Target of rapamycin complex subunit LST8) is a component of mTORC2 (complex).
  Evidence (PMID 25628925; Homo sapiens): Depending on their binding partners and sensitivities to rapamycin, mtor resides in at least two distinct complexes, termed mtor complex 1 (mtorc1, containing raptor, fkbp12, pras40 and mlst8) and mtor complex 2 (mtorc2, containing rictor, sin1, protor and mlst8)
11. MTOR (Serine/threonine-protein kinase mTOR) is a component of mTORC2 (complex).
  Evidence (PMID 25628925; Homo sapiens): Depending on their binding partners and sensitivities to rapamycin, mtor resides in at least two distinct complexes, termed mtor complex 1 (mtorc1, containing raptor, fkbp12, pras40 and mlst8) and mtor complex 2 (mtorc2, containing rictor, sin1, protor and mlst8)
12. PRR5 (Proline-rich protein 5) is a component of mTORC2 (complex).
  Evidence (PMID 25628925; Homo sapiens): Depending on their binding partners and sensitivities to rapamycin, mtor resides in at least two distinct complexes, termed mtor complex 1 (mtorc1, containing raptor, fkbp12, pras40 and mlst8) and mtor complex 2 (mtorc2, containing rictor, sin1, protor and mlst8)
13. RICTOR (Rapamycin-insensitive companion of mTOR) is a component of mTORC2 (complex).
  Evidence (PMID 25628925; Homo sapiens): Depending on their binding partners and sensitivities to rapamycin, mtor resides in at least two distinct complexes, termed mtor complex 1 (mtorc1, containing raptor, fkbp12, pras40 and mlst8) and mtor complex 2 (mtorc2, containing rictor, sin1, protor and mlst8)